Reaction: NADH (MNXM10) + 1-ACYL-2-LINOLEOYL-SN-GLYCERO-3-PHOSPHOC (MNXM343279) = a 1-acyl-2-(9Z)-octadecenoyl-sn-glycero-3-phosphocholine (MNXM732551) + NAD(+) (MNXM8)
Not balanced or not checked.

The same reaction in each source database:
- ModelSEED: NAD + 1-ACYL-2-OLEOYL-SN-GLYCERO-3-PHOSPHOCHOL = NADH + H+ + 1-ACYL-2-LINOLEOYL-SN-GLYCERO-3-PHOSPHOC

Names: oleate desaturase; 1-acyl-2-oleoyl-sn-glycero-3-phosphocholine:NAD+ delta12-oxidoreductase; PHOSPHATIDYLCHOLINE-DESATURASE-RXN.c; linoleate synthase; oleoyl-CoA desaturase; oleoylphosphatidylcholine desaturase; phosphatidylcholine desaturase
EC numbers: 1.3.1.35 (Transferred entry: 1.14.19.22)
Source identifiers: ModelSEED rxn20576
MetaNetX MNXR175645
